Organism: Severe acute respiratory syndrome coronavirus 2
Assembly: Homotrimer

Components:
1. S (Spike glycoprotein, UniProt P0DTC2), 3 copies

Disease: Severe acute respiratory syndrome (SARS) [EFO:0000694]: A viral respiratory infection caused by the SARS coronavirus. It is transmitted through close person-to-person contact. It is manifested with high fever, headache, dry cough and myalgias. It may progress to pneumonia and cause death.
Reactome: R-COV-9696883, R-COV-9696901, R-COV-9697194, R-COV-9697195, R-COV-9697197, R-COV-9698334, R-COV-9698338
PDB structures: 7k9j, 7k9h, 7v7r, 7v7j, 7v7s, 7v7v, 7v7q, 7v7h, 7v78, 7v77, 7v7u, 7s0d, 7v76, 7v7n, 7v7o, 7v7t, 7v7f, 7rkv, 7v7a, 7v79, 7v8c, 7v7d, 7v7e, 7s0c, 7v7g, 7v7i, 7v7p, 6zp0, 6zp1, 6zp2, 6zp5, 6zp7, 6zwv, 7a93, 7bnm, 7bnn, 7bno, 7c53, 7cab, 7cn4, 7cn9, 7cot, 7ddd, 7ddn, 7df3, 7dk3, 7dwy, 7dwz, 7dx0, 7dx1, 7dx2, 7dx3, 7dzw, 7eaz, 7eb0, 7eb3, 7eb4, 7eb5, 7edf, 7edg, 7edh, 7edi, 7ek6, 7jji, 7jwy, 7kdg, 7kdh, 7kdi, 7kdj, 7kdk, 7p40, 7e5r, 7kdl, 7ke4, 7ke6, 7ke7, 7ke8, 7ke9, 7kea, 7keb, 7kec, 7kj5, 7krq, 7krr, 7krs, 7l7k, 7lc8, 7lwi, 7lwj, 7lwk, 7lwl, 7lwm, 7lwn, 7lwo, 7lwp, 7lwq, 7lws, 7lwt, 7lwu, 7lwv, 7lww, 7lyk, 7lyl, 7lym, 7lyn, 7lyo, 7lyp, 7lyq, 7m0j, 7m8k, 7mjg, 7n1q, 7n1t, 7n1u, 7n1v, 7n1w, 7n1x, 7n1y, 7nt9, 7nta, 7p7b, 6lxt, 7v2a, 7v26, 6m1v, 6vsb, 6vxx, 6vyb, 6x29, 6x2a, 6x2b, 6x2c, 6x6p, 6x79, 6xf5, 6xf6, 6xkl, 6xlu, 6xm0, 6xm3, 6xm4, 6xm5, 6xr8, 6xra, 6xs6, 6zb4, 6zb5, 6zge, 6zgg, 6zgh, 6zgi, 6zox, 6zoy, 6zoz
EMDB maps: EMD-22750, EMD-31762, EMD-31779, EMD-31773, EMD-31780, EMD-31783, EMD-31778, EMD-31771, EMD-31786, EMD-31761, EMD-31782, EMD-24787, EMD-31760, EMD-31775, EMD-31776, EMD-31781, EMD-31769, EMD-22748, EMD-24504, EMD-31764, EMD-31763, EMD-31798, EMD-31767, EMD-31768, EMD-24786, EMD-31770, EMD-31772, EMD-31777, EMD-13190, EMD-30993, EMD-12086, EMD-12586, EMD-21375, EMD-21452, EMD-31639, EMD-31637
Evidence: physical interaction evidence used in manual assertion (ECO:0000353); intact:EBI-25495631
References: PMID 15479853, PMID 31987001, PMID 32015508, PMID 32075877, PMID 32155444, PMID 32225176, PMID 33493182, PMID 34321669

Complex: SARS-CoV-2 uncleaved Spike protein complex
Complex Portal accession: CPX-7042

Spike protein complex of the SARS-CoV-2 coronavirus that binds to human receptor ACE2 (Q9BYF1). May also bind CLEC4M/DC-SIGNR (Q9H2X3) (by homology from SARS-CoV-S (CPX-5694)). Cell entry via binding of Spike to the ACE2 receptor (CPX-5683) relies on two proteolytic cleavage events facilitated by host proteases, such as furin (P09958) and TMPRSS2 (O15393): the first cleavage occurs at the S1/S2 site, the second at the S2' site. Cleavage at the S1/S2 site can occur prior to exit from an infected cell or once bound to ACE2 on the surface of a new host cell. Cleavage at the S2' site occurs only on the surface of the new host cell. While furin is active in the Golgi and on the plasma membrane and can cleave Spike at both cleavage sites, TMPRSS2 only facilitates S2' cleavage on the plasma membrane. While cleaved Spike (CPX-5682) greatly enhances viral entry into the host cell, it is not strictly required for infection and not all Spike complexes on the viral surface are cleaved. Alternatively, virions can enter the cell via the endosomal pathway and the use of an alternative protease, e.g. cathepsin L (P07711). Some variants of Spike carry mutations in the furin cleavage site that increases the proportion of cleaved Spike complexes which is linked to a higher infectivity of these variants.

Properties: The Spike protein is cleaved by a host protease, e.g. furin (P09958), into S1 and S2 chains at the sequence motif R-X-R/K-R, where X can be any amino acid residue (CPX-5682). The cleavage alters the conformation of Spike and, once bound to the host cell via its receptor ACE2 (CPX-5683), an S2' cleavage site is exposed to a second host protease, e.g. TMPRSS2 (O15393), on the cell surface of a new host cell. This second cleavage exposes a run of hydrophobic amino acids in S2 that rapidly buries itself in the host cell membrane. Next, the S1 domains appear to spontaneously dissociate from the complex while the S1/S2-S2' fragment remains an integral par of this complex. This allows the tightly packed S2 trimer to stretch out into a long central three-stranded coiled-coil which subsequently folds back onto itself to form a six-helix bundle structure. Acting like a SNARE complex, this forces the viral and cell membranes to fuse.

Gene Ontology: membrane (GO:0016020); viral envelope (GO:0019031); host cell surface receptor binding (GO:0046789); receptor-mediated virion attachment to host cell (GO:0046813); positive regulation of viral entry into host cell (GO:0046598); membrane fusion (GO:0061025)